Organism: Klebsiella variicola (strain 342) (Klebsiella pneumoniae)

Sub-pathway: L-threonine from L-aspartate
Step 4 of 5: Homoserine kinase, gene thrB (KPK_4754), UniProt B5Y254, EC 2.7.1.39
  L-homoserine + ATP = O-phospho-L-homoserine + ADP + H(+) [RHEA:13985]
  Location: Cytoplasm
  Evidence for the pathway: by sequence model

Pathway: L-threonine biosynthesis (amino-acid biosynthesis) in Klebsiella variicola (strain 342) (Klebsiella pneumoniae).
